(Gal)4 (GalNAc)1 (Glc)1 (GlcNAc)1 (LFuc)1 (Cer)1
KEGG glycan G00104

[Properties]
Mass: 1363.2 (Cer)
Composition: (Gal)4 (GalNAc)1 (Glc)1 (GlcNAc)1 (LFuc)1 (Cer)1

[Pathways]
Glycosphingolipid biosynthesis - globo and isoglobo series (map00603)

[Classification]
Lipids > SP  Sphingolipids > SP05 Neutral glycosphingolipids > SP0502 Galalpha1-4Galbeta1-4Glc- (Globo series)
